Pathway figure: The proposed ESI-MS/MS fragmentation pathway of timosaponin BII
Paper: A Platform for Screening Potential Anticholinesterase Fractions and Components Obtained from Anemarrhena asphodeloides Bge for Treating Alzheimer's Disease. Yu Sun, et al. Evid Based Complement Alternat Med. 2014;2014:524650. PMC4016847, F5
